Reaction catalysed:
- a (3R)-hydroxyacyl-[ACP] + L-ornithine = a lyso-ornithine lipid + holo-[ACP] + H(+)
Rhea reactions: a (3R)-hydroxyacyl-[ACP] + L-ornithine = a lyso-ornithine lipid + holo-[ACP] + H(+) (RHEA:20633)
Pathways recorded on its proteins:
- Lipid metabolism (5)

Swiss-Prot proteins (5 in 5 organisms):
- Agrobacterium fabrum (strain C58 / ATCC 33970) (Agrobacterium tumefaciens (strain C58)): olsB (Q7D1N1)
- Brucella abortus (strain 2308): olsB (Q2YNY9)
- Pseudomonas aeruginosa (strain ATCC 15692 / DSM 22644 / CIP 104116 / JCM 14847 / LMG 12228 / 1C / PRS 101 / PAO1): olsB (Q9HW51)
- Rhizobium meliloti (strain 1021) (Ensifer meliloti) (Sinorhizobium meliloti): olsB (Q92SJ1)
- Rhodobacter capsulatus (strain ATCC BAA-309 / NBRC 16581 / SB1003): olsB (D5AQD6)

This is EC 2.3.2.30, L-ornithine N(alpha)-acyltransferase.
Class: Transferases (EC 2.-.-.-) > Acyltransferases (EC 2.3.-.-) > Aminoacyltransferases (EC 2.3.2.-)
Comments:
- The enzyme, found in bacteria, catalyzes the first step in the biosynthesis of ornithine lipids.
